One subsystem of Curated model of A. baumannii AB0057 (BioModels MODEL2406250011), a genome-scale metabolic model of Acinetobacter baumannii AB0057: 2 reactions and 2 genes.

1. 4 hydroxybenzoate carboxy lyase phenol forming
   4-hydroxybenzoate + H+ ⇌ CO2 + Phenol  (cytoplasm)
   Genes: g.1744.peg.2183

2. 4-Nitrophenyl phosphate phosphohydrolase, EC 3.1.3.1, 3.1.3.2, 3.1.3.41
   4-nitrophenyl phosphate(2-) + H2O → H+ + phosphate + 4-Hydroxynitrobenzene, p-Nitrophenol  (cytoplasm)
   Genes: g.1744.peg.3730

Genes: g.1744.peg.2183, g.1744.peg.3730

Subsystem: Aminobenzoate degradation